Curated chemical-gene interactions, Comparative Toxicogenomics Database
Organism: Mus musculus

The compound results in decreased activity of protein:
- Cyp2e1, Cyp3a11 (PMID 25319358)
- Ache (PMID 16824513)
- Cyp1a2 (PMID 25753323)

The compound results in increased expression of protein:
- Bcl2, Ccnd1, Cyp3a11, Pcna (PMID 25319358)

The compound binds to protein:
- Cyp2e1, Cyp3a11 (PMID 25319358)

Interactions in context:
- the compound promotes the reaction [Acetaminophen results in increased expression of BCL2 protein] (PMID 25319358)
- the compound promotes the reaction [Acetaminophen results in increased expression of CCND1 protein] (PMID 25319358)
- the compound inhibits the reaction [Acetaminophen results in increased activity of CDKN1A protein] (PMID 25319358)
- the compound inhibits the reaction [Acetaminophen results in increased expression of CDKN1A protein] (PMID 25319358)
- the compound inhibits the reaction [lipopolysaccharide, E. coli O26-B6 results in increased expression of CYBB protein] (PMID 24211520)
- the compound inhibits the reaction [CYP2E1 protein results in increased metabolism of and results in increased activity of Acetaminophen] (PMID 25319358)
- the compound inhibits the reaction [CYP3A11 protein results in increased metabolism of and results in increased activity of Acetaminophen] (PMID 25319358)
- the compound inhibits the reaction [lipopolysaccharide, E. coli O26-B6 results in increased expression of IL1B mRNA] (PMID 24211520)
- the compound inhibits the reaction [lipopolysaccharide, E. coli O26-B6 results in increased expression of IL1B protein] (PMID 24211520)
- the compound inhibits the reaction [lipopolysaccharide, E. coli O26-B6 results in increased expression of IL6 mRNA] (PMID 24211520)
- the compound inhibits the reaction [lipopolysaccharide, E. coli O26-B6 results in increased expression of IL6 protein] (PMID 24211520)
- the compound inhibits the reaction [lipopolysaccharide, E. coli O26-B6 results in increased expression of NOS2 mRNA] (PMID 24211520)
- the compound inhibits the reaction [lipopolysaccharide, E. coli O26-B6 results in increased expression of NOS2 protein] (PMID 24211520)
- the compound promotes the reaction [Acetaminophen results in increased expression of PCNA protein] (PMID 25319358)
- the compound inhibits the reaction [lipopolysaccharide, E. coli O26-B6 results in increased expression of PTGS2 mRNA] (PMID 24211520)
- the compound inhibits the reaction [lipopolysaccharide, E. coli O26-B6 results in increased expression of PTGS2 protein] (PMID 24211520)
- the compound inhibits the reaction [lipopolysaccharide, E. coli O26-B6 results in increased expression of TLR4 protein] (PMID 24211520)
- the compound inhibits the reaction [lipopolysaccharide, E. coli O26-B6 results in increased expression of TNF mRNA] (PMID 24211520)
- the compound inhibits the reaction [lipopolysaccharide, E. coli O26-B6 results in increased expression of TNF protein] (PMID 24211520)
- the compound inhibits the reaction [Acetaminophen results in increased activity of TRP53 protein] (PMID 25319358)
- the compound inhibits the reaction [Acetaminophen results in increased expression of and results in increased phosphorylation of TRP53 protein] (PMID 25319358)

Effects on cell and tissue processes:
- the compound inhibits the reaction [Acetaminophen results in decreased glutathione biosynthetic process], in Liver (PMID 25753323)
- the compound inhibits the reaction [lipopolysaccharide, E. coli O26-B6 results in increased nitric oxide production involved in inflammatory response], in Microglia, Cell Line (PMID 24211520)
- the compound inhibits the reaction [lipopolysaccharide, E. coli O26-B6 affects positive regulation of I-kappaB kinase/NF-kappaB signaling], in Microglia, Cell Line (PMID 24211520)
- the compound inhibits the reaction [lipopolysaccharide, E. coli O26-B6 affects positive regulation of inflammatory response], in Microglia, Cell Line (PMID 24211520)
- the compound inhibits the reaction [lipopolysaccharide, E. coli O26-B6 affects positive regulation of interleukin-1 beta production], in Microglia, Cell Line (PMID 24211520)
- the compound inhibits the reaction [lipopolysaccharide, E. coli O26-B6 affects positive regulation of interleukin-6 production], in Microglia, Cell Line (PMID 24211520)
- the compound inhibits the reaction [lipopolysaccharide, E. coli O26-B6 affects positive regulation of MAPK cascade], in Microglia, Cell Line (PMID 24211520)
- the compound inhibits the reaction [lipopolysaccharide, E. coli O26-B6 affects positive regulation of tumor necrosis factor production], in Microglia, Cell Line (PMID 24211520)
- the compound inhibits the reaction [lipopolysaccharide, E. coli O26-B6 results in increased prostaglandin production involved in inflammatory response], in Microglia, Cell Line (PMID 24211520)
- the compound inhibits the reaction [lipopolysaccharide, E. coli O26-B6 affects regulation of reactive oxygen species metabolic process], in Microglia, Cell Line (PMID 24211520)

Compound: schizandrol B (MeSH C033585)
